Caption: Proposed pathway for the formation of glycerol ether lipids in mesophilic sulfate-reducing bacterium D. alkenivorans strain PF2803T during growth on medium- to long-chain n-alkyl substrates (R, R′, R″ > C12). This pathway is likely to involve intermediates with (as-yet-unknown) phosphorous polar head groups. G3P, sn-glycero-3-phosphate; MAG, monoacyl glycerol; MGM, monoalkyl glycerol monoether; AAG, alkyl acyl glycerol; DAG, diacyl glycerol; Pla, plasmalogen (1-alken-1′-yl-2-acyl glycerol); DGD, 1,2-O-dialkyl glycerol diether.
Paper: Mono- and Dialkyl Glycerol Ether Lipids in Anaerobic Bacteria: Biosynthetic Insights from the Mesophilic Sulfate Reducer Desulfatibacillum alkenivorans PF2803T. Vincent Grossi, et al. Appl Environ Microbiol. 2015 May;81(9):3157-3168. PMC4393425, F6
Pathway figure: Proposed pathway for the formation of glycerol ether lipids in mesophilic sulfate-reducing bacterium D
